MNXR115148: polypeptide N-acetylgalactosaminyltransferase

Reaction: UDP-N-acetyl-alpha-D-galactosamine + a [protein]-(L-serine/L-threonine) = UDP + H(+) + a Tn antigen
Mass and charge balanced.
Compounds:
- UDP-N-acetyl-alpha-D-galactosamine (MNXM1100890; chebi:67138), C17H25N3O17P2, charge -2, SMILES CC(=O)N[C@H]1[C@@H](OP(=O)([O-])OP(=O)([O-])OC[C@H]2O[C@@H](N3C=CC(=O)NC3=O)[C@H](O)[C@@H]2O)O[C@H](CO)[C@H](O)[C@@H]1O
- a [protein]-(L-serine/L-threonine) (MNXM147004; metacycM:Protein-L-serine-or-L-threonine), C3H4NO2*3, charge 0, SMILES [*]N[C@H](C([*])=O)C([*])O
- UDP (MNXM1102128; chebi:58223), C9H11N2O12P2, charge -3, SMILES O=C1C=CN([C@@H]2O[C@H](COP(=O)([O-])OP(=O)([O-])[O-])[C@@H](O)[C@H]2O)C(=O)N1
- H(+) (MNXM1; mnx:PROTON), H, charge 1, SMILES [H+]
- a Tn antigen (MNXM739754; metacycM:D-Gal-NAc--Glycoproteins), C11H17N2O7*3, charge 0, SMILES [*]N[C@H](C([*])=O)C([*])O[C@H]1O[C@H](CO)[C@H](O)[C@H](O)[C@H]1NC(C)=O
EC numbers: 2.4.1.41 (polypeptide N-acetylgalactosaminyltransferase)

The same reaction in each source database:
- MetaCyc 2.4.1.41-RXN: UDP-N-acetyl-alpha-D-galactosamine + a [protein]-(L-serine/L-threonine) => a Tn antigen + UDP + H+
